Atomoxetine Action Pathway (PW127071)

Organism: Homo sapiens
Category: Drug Action

Description:
Atomoxetine classified as a selective norepinephrine reuptake inhibitor (SNRI) commonly used in the treatment of attention deficit hyperactivity disorder (ADHD) instead of stimulant medication such as methylphenidate, dextroamphetamine or lisdexamfetamine. Atomoxetine appears to only increase norepinephrine and dopamine levels within the prefrontal cortex without effecting concentration levels in the nucleus accumbens and or the striatum leading to little to no stimulant associated side effects with less abuse potential. It is a selective reuptake inhibitor of norepinephrine transporter (NET) leading to alleviating symptoms of ADHD. Recent studies have also shown that its binds to serotonin transporter (SERT) and also inhibits N-methyl-d-aspartate (NMDA) receptors, although further research is necessary to confirm these interactions. It is metabolized by cytochrome P450 2D6 into its metabolites of 4-hydroxy-atomoxetine which is equipotent as atomoxetine and its mechanism of action. If there is a lack of CYP2D6 enzymes then other cytochrome enzymes break down the drug and results in its minor metabolites being formed with less pharmacological activity. The metabolites are commonly glucuronidated and excreted as 4-hydroxyatomoxetine-O-glucuronide through the urine. During acute or chronic overdoses of atomoxetine, some symptoms observed is gastrointestinal symptoms, somnolence, dizziness, tremor and abnormal behavior. If these symptoms are seen poison control center should be phoned in order to plan a good course of action, as atomoxetine is protein bound and dialysis may not be effective treatment for an overdose.

Proteins:
Beta-1 adrenergic receptor (ADRB1, P08588); Beta-2 adrenergic receptor (ADRB2, P07550); Sodium-dependent noradrenaline transporter (SLC6A2, P23975); Serum albumin (ALB, P02768); Cytochrome P450 2D6 (CYP2D6, P10635)

Compounds and other labels in the diagram:
Atomoxetine; Norepinephrine; Protein; Protein kinase A

References:
PMID 26859445, PMID 30801677, PMID 35222104